iEC1372_W3110: Folate Metabolism
Organism: Escherichia coli str. K-12 substr. W3110
9 reactions and 10 genes.
The model file names no subsystems; reactions are grouped by the subsystem or pathway that their identifiers have in BiGG, VMH, KEGG or MetaCyc, so a group may be only a fragment of its pathway.

1. Glycolaldehyde dehydrogenase, EC 1.2.1.21
   Glycolaldehyde + H2O + NAD+ -> Glycolate + 2 H+ + NADH  (cytosol)
   Genes: Y7U_RS07435

2. Formate-tetrahydrofolate ligase, EC 6.3.4.3
   ATP + Formate + 5,6,7,8-Tetrahydrofolate -> 10-Formyltetrahydrofolate + ADP + Phosphate  (cytosol)

3. Formyltetrahydrofolate deformylase, EC 3.5.1.10
   10-Formyltetrahydrofolate + H2O -> Formate + H+ + 5,6,7,8-Tetrahydrofolate  (cytosol)
   Genes: Y7U_RS06435

4. Glycine Cleavage System, EC 1.4.4.2, 1.8.1.4, 2.1.2.10
   Glycine + NAD+ + 5,6,7,8-Tetrahydrofolate -> CO2 + 5,10-Methylenetetrahydrofolate + NADH + Ammonium  (cytosol)
   Genes: Y7U_RS15085 and Y7U_RS15080 and gcvT and Y7U_RS00590

5. Methylenetetrahydrofolate dehydrogenase (NADP), EC 1.5.1.5
   5,10-Methylenetetrahydrofolate + NADP+ <-> 5,10-Methenyltetrahydrofolate + NADPH  (cytosol)
   Genes: Y7U_RS02710

6. Methenyltetrahydrofolate cyclohydrolase, EC 3.5.4.9, 1.5.1.15
   H2O + 5,10-Methenyltetrahydrofolate <-> 10-Formyltetrahydrofolate + H+  (cytosol)
   Genes: Y7U_RS02710

7. Tetrahydrofolate aminomethyltransferase, EC 2.1.2.10
   H2O + 5,10-Methenyltetrahydrofolate -> 5-Formyltetrahydrofolate + H+  (cytosol)
   Genes: Y7U_RS13295

8. Aminomethyltransferase, EC 2.1.2.10
   5-Formyltetrahydrofolate + H+ -> H2O + 5,10-Methenyltetrahydrofolate  (cytosol)
   Genes: Y7U_RS15120

9. 5,10-methylenetetrahydrofolate reductase (NADH), EC 1.5.1.20
   2 H+ + 5,10-Methylenetetrahydrofolate + NADH -> 5-Methyltetrahydrofolate + NAD+  (cytosol)
   Genes: metF